Pxdn: innate immunity interactions
Curated in InnateDB. Organism: Mus musculus.

Eed interacts with Pxdn (physical association). coimmunoprecipitation, stem cell, embryo, PMID 24457600; affinity chromatography technology, PMID 24457600